MIBiG BGC0003308: Threopeptin, Threopeptin Intermediate 4, Threopeptin Intermediate 1, Threopeptin Intermediate 5 and 2 more

Organism: Stackebrandtia nassauensis DSM 44728 (NCBI taxon 446470)
Biosynthetic class: NRPS, Type I (release by hydrolysis (SnaD Thioesterase Domain, SNAS_RS20015) [doi:10.1021/acscentsci.4c00044]); PKS, Type I
Locus: CP001778.1, positions 4320000-4340000. Evidence linking the locus to the compound: Heterologous expression [doi:10.1021/acscentsci.4c00044]; Enzymatic assays [doi:10.1021/acscentsci.4c00044]
Annotation: completeness complete, quality questionable.

Compounds
Threopeptin: C19 H35 N9 O6, 485.2700 Da; SMILES OC([C@H]([C@@H](C)O)NC([C@H](CCCNC(N)=N)NC(N[C@@H](CCCNC(N)=N)C(C=C)=O)=O)=O)=O; structure evidence: Mass spectrometry [doi:10.1021/acscentsci.4c00044]
Threopeptin Intermediate 4: C15 H30 N8 O4, 386.2400 Da; SMILES OC([C@H](CCCNC(N)=N)NC(N[C@@H](CCCNC(N)=N)C(CC)=O)=O)=O; structure evidence: Mass spectrometry [PMID 38947204]
Threopeptin Intermediate 1: C15 H28 N8 O3, 386.2300 Da; SMILES OC([C@H](CCCNC(N)=N)N1C(NC(CCCNC(N)=N)=C1CC)=O)=O; structure evidence: Mass spectrometry [PMID 38947204]
Threopeptin Intermediate 5: C19 H37 N9 O6, 487.2900 Da; SMILES O=C([C@H](CCCNC(N)=N)NC(N[C@@H](CCCNC(N)=N)C(CC)=O)=O)N[C@@H]([C@@H](C)O)C(O)=O; structure evidence: Mass spectrometry [PMID 38947204]
Threopeptin intermediate 2: C19 H35 N9 O5, 469.2800 Da; SMILES O=C([C@H](CCCNC(N)=N)N1C(NC(CCCNC(N)=N)=C1CC)=O)N[C@@H]([C@@H](C)O)C(O)=O; structure evidence: Mass spectrometry [PMID 38947204]
Threopeptin Intermediate 3: C19 H33 N9 O5, 467.2600 Da; SMILES O=C([C@H](CCCNC(N)=N)N1C(NC(CCCNC(N)=N)=C1C=C)=O)N[C@@H]([C@@H](C)O)C(O)=O; structure evidence: Mass spectrometry [PMID 38947204]

Annotated genes
SnaA (ADD43706.1): non-ribosomal peptide synthetase
SnaB (ADD43707.1): type I polyketide synthase
SnaC (ADD43708.1): MbtH-like Protein
SnaD (ADD43709.1): Thioesterase
SnaO (ADD43710.1)
SnaE (ADD43711.1): PEARL-like protein

Assembly line
Module 1 on SnaB (PKS modular): ketosynthase - acyltransferase - ACP. incorporates methylmalonate
Module SnaA1 on SnaA (NRPS type1): adenylation - PCP. incorporates arginine
Module SnaA2 on SnaA (NRPS type1): condensation - adenylation selecting arginine - PCP

Enzyme order: Snas_4056 + Snas_4054 -> Snas_4055 -> Snas_4058 -> Snas_4057 => Threopeptin (OC([C@H]([C@@H](C)O)NC([C@H](CCCNC(N)=N)NC(N[C@@H](CCCNC(N)=N)C(C=C)=O)=O)=O)=O), Unusual peptide with ureic linkage [doi:10.1021/acscentsci.4c00044]

References: doi:10.1021/acscentsci.4c00044, PMID 38947204